Organism: Homo sapiens

Complexes listed under this subunit:
1. [this subunit] x4 [PDB; PDB:5tfu, PDB:6csd, PDB:2f9q, PDB:3tda, PDB:3tbg, PDB:4wnt, PDB:4wnw, PDB:5tft]

Subunit: CYP2D6